Regulon: MntR regulon
Organism: Azospirillum sp. B510
Source: RegPrecise 3
Regulator type: Transcription factor
Regulation mode: repressor
Size: 2 genes in 2 operons
Method: comparative genomics reconstruction; positions are relative to the first gene's start codon
Biological process: Manganese homeostasis
Effector: Manganese ion, (Mn2+)
Regulator family: DtxR
Regulator locus tag: AZL_b04530
Regulog: MntR - Rhodospirillales

Regulated operons:
Operon mntH
  Site: AGTATAGCGCCTTGCATACT at -114 (score 3.7)
  mntH (AZL_b04520): Manganese transporter, NRAMP family
Operon mntR
  Site: AGTATGCAAGGCGCTATACT at 16 (score 3.7)
  mntR (AZL_b04530): Manganese homeostasis transcriptional regulator MntR, DtxR family
